superpathway of NAD biosynthesis in eukaryotes

17 reactions in ModelSEED biochemistry, ordered through shared intermediates.

1. ATP:N-ribosylnicotinamide 5'-phosphotransferase (rxn01671): ATP + N-Ribosylnicotinamide <=> ADP + H+ + Nicotinamide ribonucleotide. EC 2.7.1.22
2. ATP:nicotinamide-nucleotide adenylyltransferase (rxn00105): ATP + H+ + Nicotinamide ribonucleotide <=> NAD + PPi. EC 2.7.7.1, 2.7.7.18; dG'0 0.6 +/- 0.0 kcal/mol (openTECR)
3. indoleamine 2,3-dioxygenase (rxn25059): O2 + L-Tryptophan => N-Formyl-L-kynurenine. EC 1.13.11.11, 1.13.11.52
4. formylkynureninase (rxn19202): H2O + N-Formyl-L-kynurenine <=> Formate + H+ + Kynurenine. EC 3.5.1.9
5. L-kynurenine-3-hydroxylase (rxn19994): NADPH + O2 + H+ + Kynurenine => H2O + NADP + 3-Hydroxykynurenine. EC 1.14.13.9
6. 3-HYDROXY-KYNURENINASE-RXN.c (rxn13182): H2O + 3-Hydroxykynurenine => L-Alanine + H+ + 3-Hydroxyanthranilate. EC 3.7.1.3; dG'0 -13.9 +/- 0.6 kcal/mol (eQuilibrator)
7. 3-Hydroxyanthranilate:oxygen 3,4-oxidoreductase (decyclizing) (rxn01927): O2 + 3-Hydroxyanthranilate => 2-Amino-3-carboxymuconate semialdehyde. EC 1.13.11.6
8. R04293 (rxn02989): 2-Amino-3-carboxymuconate semialdehyde => H2O + H+ + Quinolinate
9. Nicotinate-nucleotide:pyrophosphate phosphoribosyltransferase (carboxylating) (rxn02402): CO2 + PPi + Nicotinate ribonucleotide <=> 2 H+ + PRPP + Quinolinate. EC 2.4.2.19
10. nicotinic acid mononucleotide pyrophosphorylase (rxn08981): H2O + ATP + PRPP + Niacin <=> ADP + Phosphate + PPi + Nicotinate ribonucleotide. EC 2.4.2.11, 6.3.4.21; dG'0 -6.8 +/- 2.1 kcal/mol (dGPredictor)
11. Nicotinate D-ribonucleotide:diphosphate phosphoribosyltransferase (rxn01265): PPi + Nicotinate ribonucleotide <=> H+ + PRPP + Niacin. EC 2.4.2.11; dG'0 -0.2 +/- 0.0 kcal/mol (openTECR)
12. Nicotinamide amidohydrolase (rxn00938): H2O + Nicotinamide <=> NH3 + Niacin. EC 3.5.1.19, 3.5.1.4
13. unnamed reaction (rxn43637): H2O + NAD + Tubulin-acetyl-L-lysine <=> Nicotinamide + BCCP-monomers + O-Acetyl-ADP-ribose
14. Deamido-NAD+:L-glutamine amido-ligase (AMP-forming) (rxn00190): H2O + ATP + L-Glutamine + Deamido-NAD <=> NAD + PPi + AMP + L-Glutamate + H+. EC 6.3.5.1; dG'0 -9.3 +/- 0.8 kcal/mol (eQuilibrator)
15. ATP:nicotinamide-nucleotide adenylyltransferase (rxn02155): ATP + H+ + Nicotinate ribonucleotide <=> PPi + Deamido-NAD. EC 2.7.7.1, 2.7.7.18; dG'0 -2.1 +/- 1.8 kcal/mol (dGPredictor)
16. Kynurenine 3-monooxygenase (rxn13171): NADPH + O2 + H+ + L-Kynurenine => H2O + NADP + 3-Hydroxykynurenine. EC 1.14.13.9
17. unnamed reaction (rxn41825): H2O + N-Formyl-L-kynurenine => Formate + H+ + L-Kynurenine. EC 3.5.1.9

Classes: NAD Biosynthesis; NAD Metabolism; Cofactor, Prosthetic Group, Electron Carrier, and Vitamin Biosynthesis

Contains: L-tryptophan degradation to 2-amino-3-carboxymuconate semialdehyde; NAD biosynthesis from 2-amino-3-carboxymuconate semialdehyde; NAD de novo biosynthesis II (from tryptophan); NAD salvage pathway IV (from nicotinamide riboside); NAD salvage pathway V (PNC V cycle)